Organism: Drosophila melanogaster
Source: Phospho.ELM

Substrates and sites (1):
- cos (costa): S572 LSKHPKAVMQSQDREIEAQPP; S931 FKNEMITGHRSIDTSDRIQRE; PMID 11934882

Kinase or kinase group: fu drome
